MNXR179686: R_V0001

Reaction: Folate_biomass = folate
Not balanced or not checked.
Compounds:
- Folate_biomass (MNXM512114; seedM:cpd29761)
- folate (MNXM617; chebi:62501), C19H17N7O6, charge -2, SMILES NC1=NC2=C(N=C(CNC3=CC=C(C(=O)N[C@@H](CCC(=O)[O-])C(=O)[O-])C=C3)C=N2)C(=O)N1

The same reaction in each source database:
- ModelSEED rxn31146 (R_V0001): Folate = Folate_biomass
